IgM - Ig lambda 2 immunoglobulin complex, constant regions
Organism: Homo sapiens
Complex Portal accession: CPX-6923
Also called: IgM antibody complex
Assembly: Heterotetramer

Membrane-bound or secreted glycoprotein produced by B lymphocytes. In the recognition phase of humoral immunity, the membrane-bound immunoglobulins serve as receptors which, upon binding of a specific antigen, trigger the clonal expansion and differentiation of B lymphocytes into immunoglobulin-secreting plasma cells. Secreted immunoglobulins (also known as antibodies) mediate the effector phase of humoral immunity, which results in the elimination of bound antigens. The membrane-bound form is found in the majority of normal B-cells alongside with IgD. The soluble form, which represents about 30% of the total serum immunoglobulins, is found almost exclusively as a homopentamer. IgM and IgD molecules present on B cells have identical V regions and antigen-binding sites. IgM antibodies are associated with a primary immune response.

Properties: Immunoglobulins consist of two heavy (H) and two light (L) chain subunits. All subunits both contain extracellular constant and variable domains; the variable domains are omitted from this entry as they are unique to each B cell. The antigen binding site is formed by three regions of sequence variability (the complementarity determining regions, or CDRs) of one heavy chain pairing with the three CDRs of its associated light chain. The variable domains are assembled by a process called V-(D)-J rearrangement and can then be subjected to somatic hypermutations which, after exposure to antigen and selection, allow affinity maturation for a particular antigen. Thus, each immunoglobulin has two antigen binding sites with remarkable affinity for a specific antigen. Pentameric IgM is formed by single IgM units linking to each other by disulfide bonds in the CH4 region. The pentamer also contains a polypeptide chain, the J-chain (P01591), which is bound to two of the monomers by means of a disulfide bond. The J-chain facilitates secretion at mucosal surfaces.

Gene Ontology: plasma membrane (GO:0005886); adaptive immune response (GO:0002250); antigen binding (GO:0003823); immunoglobulin receptor binding (GO:0034987); IgM immunoglobulin complex (GO:0071753); B cell receptor signaling pathway (GO:0050853); extracellular space (GO:0005615)

Components:
- IGHM (Immunoglobulin heavy constant mu, UniProt P01871), 2 copies
- UniProt P0CG05, 2 copies

Reactome: R-HSA-983673
Evidence: biological system reconstruction evidence based on inference from background scientific knowledge used in manual assertion (ECO:0005547)
References: PMID 20176268